# NatC N-alpha-acetyltransferase complex
Organism: Homo sapiens
Complex Portal accession: CPX-6275

N(alpha)-acetyltransferases responsible for the covalent attachment of an acetyl group (CH3CO) to the free alpha-amino group (NH3+) at the N-terminal end of a polypeptide, one of the most common co-translational modifications. This changes the electrostatic properties of proteins and therefore protein function, stability and localization. NatC acetylates N-terminal methionine of proteins with hydrophobic/amphipathic N-termini (Met-Leu- Met-Ile-, Met-Phe-, Met-Trp-, Mat-Val-, Met-Met-, Met-His-, and Met-Lys-) to varying degrees.

Gene Ontology: NatC complex (GO:0031417); peptide alpha-N-acetyltransferase activity (GO:0004596); cytoplasm (GO:0005737)

Components:
NAA30 (N-alpha-acetyltransferase 30, UniProt Q147X3)
NAA35 (N-alpha-acetyltransferase 35, NatC auxiliary subunit, UniProt Q5VZE5)
NAA38 (N-alpha-acetyltransferase 38, NatC auxiliary subunit, UniProt Q9BRA0)

EC: 2.3.1.256
Rhea reactions: RHEA:50520, RHEA:50532, RHEA:50528, RHEA:50560, RHEA:50524
Reactome: R-HSA-1183123
EMDB maps: EMD-24070, EMD-24393
hu.MAP: huMAP3_08285.1
Evidence: physical interaction evidence used in manual assertion (ECO:0000353); intact:EBI-9106541
References: PMID 36638802, PMID 19398576